Caption: Multiple enzyme regulation in the metabolic control of the leucine biosynthetic pathway at the protein level. In vivo relative changes in enzyme levels from μ = 0.1 to 0.2/h, under carbon- (C) and phosphate- (P) limiting conditions are indicated by the lengths of the gray and white bars next to each enzyme. Their position under or above the baseline indicates downregulation or upregulation, respectively. Leucine biosynthesis diagram and nomenclature from [42]; diagram drawn with Cell Designer [136] and Adobe Illustrator [137]. Enzymes consistently upregulated under both conditions are marked in red. Metabolic steps (enzymes): Ilv2p, acetolactate synthase; Ilv6p, regulatory subunit of acetolactate synthase; Ilv5p, acetohydroxyacid reductoisomerase; Ilv3p, dihydroxyacid dehydratase; Leu4p, 2-isopropylmalate synthase (main isozyme); Leu9p, 2-isopropylmalate synthase (minor isozyme); Leu1p, isopropylmalate isomerase; Leu2p, 3-isopropylmalate dehydrogenase; Bat1p, mitochondrial branched-chain aminoacid aminotransferase; Bat2p, cytosolic branched-chain amino-acid aminotransferase.
Paper: Growth control of the eukaryote cell: a systems biology study in yeast. Juan I Castrillo, et al. J Biol. 2007;6(2):4-4. PMC2373899, F8
Pathway figure: Multiple enzyme regulation in the metabolic control of the leucine biosynthetic pathway at the protein level
